UTF1 (undifferentiated embryonic cell transcription factor 1)
Signalling relations curated in SPIKE. Organism: Homo sapiens.

- Upstream: Oct3/4-Sox2 activates (+) UTF1 by transcription regulation [Nishimoto 1999, PMID 10409735]
- Interacts with: ATF2 [PMID 9524124]